Models for post-translational control of CHMP5 during T-cell development
Fine-tuning of thymocyte development by ubiquitination-mediated stability control of the ESCRT protein CHMP5. Masashi Watanabe, et al. Cell Mol Immunol. 2017 Dec;14(12):957-959. PMC5719148, F1

Models for post-translational control of CHMP5 during T-cell development. (a) When TCR is stimulated by low-affinity ligands, an unknown kinase activated by TCR signaling phosphorylates CHMP5 at Ser26 and Ser30, leading to recruitment of a deubiquitinating enzyme, USP8. USP8 stabilizes CHMP5 via its deubiquitination. Increased CHMP5 proteins directly bind to Bcl-2 and prevent reactive oxygen species (ROS)-mediated sulfenylation of Bcl-2 and subsequent degradation. These processes result in survival of thymocytes. (b) When TCR is stimulated by high-affinity ligands, CHMP5 is ubiquitinated and degraded via the proteasome pathway. CHMP5 proteins fail to prevent ROS-mediated sulfenylation and degradation of Bcl-2. These processes result in apoptosis of thymocytes. CHMP, charged MVB protein; TCR, T-cell receptor.

Text mining of the figure suggests these Homo sapiens genes: USP8, CHMP5, BCL2
